MNXR129621: reaction in the MetaNetX namespace

Reaction: 2-aminoisobutanoate (MNXM34885) [side 1] = 2-aminoisobutanoate (MNXM34885) [side 2]
Mass and charge balanced. Transport between compartments.

The same reaction in each source database:
- SABIO-RK 10331: 2-Amino-2-methylpropanoate [inside] <=> 2-Amino-2-methylpropanoate [outside]
